Automatic matches of the figure's words to Homo sapiens gene names (unchecked): SORD, TF, MDP1

Caption: The BGCs and biosynthetic pathways of (A) sorbicillinoids and (B) monodictyphenone (17)
Paper: Genome mining and biosynthetic pathways of marine-derived fungal bioactive natural products. Caihua Han, et al. Front Microbiol. 2024;15(NA). PMC11669671, F3
Pathway figure: Genome mining and biosynthetic pathways of marine-derived fungal bioactive natural products
